Ortholog: MarR family transcriptional regulator, exopolysaccharide II synthesis transcriptional activator
KEGG ortholog K25883
Symbol: expG, wggR

## Functional classification
  KEGG Orthology (KO) > Brite Hierarchies > Protein families: genetic information processing > Transcription factors
  Transcription factors > Prokaryotic type > Helix-turn-helix > MarR family

## Cross-references
  COG: COG1846

## References
  McIntosh M et al. Competitive and cooperative effects in quorum-sensing-regulated galactoglucan biosynthesis in Sinorhizobium meliloti. J Bacteriol 190:5308-17 (2008) doi:10.1128/JB.00063-08
  Becker A et al. The 32-kilobase exp gene cluster of Rhizobium meliloti directing the biosynthesis of galactoglucan: genetic organization and properties of the encoded gene products. J Bacteriol 179:1375-84 (1997) PMID:9023225
